Target: SLC19A1
Organism: Homo sapiens
Identifier: P41440
Protein name: Reduced folate transporter

Regulation collected from pathway and interaction resources:
MYC (Myc proto-oncogene protein) activates SLC19A1 [SPIKE; PMID 17093053]
USF1 (Upstream stimulatory factor 1) induces transcription of SLC19A1 [ExTRI, GEREDB, RegNetwork, TRED, TRRUST, DoRothEA confidence A; PMID 15214842, 16225938]
CEBPB (CCAAT/enhancer-binding protein beta) induces transcription of SLC19A1 [DoRothEA-A, ExTRI, GEREDB, HTRI, HTRIdb, SIGNOR, TRRUST, DoRothEA confidence A; PMID 15652157]
CREB1 (Cyclic AMP-responsive element-binding protein 1) induces transcription of SLC19A1 [ReMap, RegNetwork, TRED, TRRUST, DoRothEA confidence A; PMID 11078737]
EGR1 (Early growth response protein 1) regulates transcription of SLC19A1 [PAZAR, ReMap, DoRothEA confidence B; PMID 20690147]
JUN (Transcription factor Jun) induces transcription of SLC19A1 [TRRUST, DoRothEA confidence D; PMID 11078737]
MYC (Myc proto-oncogene protein) induces transcription of SLC19A1 [DoRothEA-A, HTRI, HTRIdb, ReMap, RegNetwork, TRED, DoRothEA confidence A; PMID 12695333]
SP1 (Transcription factor Sp1) induces transcription of SLC19A1 [DoRothEA-A, HTRI, HTRIdb, SIGNOR, TRRUST, DoRothEA confidence A; PMID 15652157]
TFAP2A (Transcription factor AP-2-alpha) induces transcription of SLC19A1 [ExTRI, ReMap, RegNetwork, TRED, TRRUST, DoRothEA confidence A; PMID 12228234]
TP53 (Cellular tumor antigen p53) represses transcription of SLC19A1 [ExTRI, GEREDB, HOCOMOCO, JASPAR, RegNetwork, TRED, DoRothEA confidence C; PMID 11106643]
USF2 (Upstream stimulatory factor 2) induces transcription of SLC19A1 [RegNetwork, TRED, TRRUST, DoRothEA confidence A; PMID 15214842]
VDR (Vitamin D3 receptor) induces transcription of SLC19A1 [GOA, PAZAR, DoRothEA confidence D; PMID 28885847]
Transcription factors without a cited paper, each regulates transcription of SLC19A1: ETS1 [PAZAR, RegNetwork, TRED, DoRothEA confidence A]
Small molecules without a cited paper, each acts on SLC19A1: 126941, 135410875, 3385, 5291, 5865, 60838, 60953 [CancerDrugsDB]

Intercellular roles and location: cell surface, extracellular, intracellular, plasma membrane, receptor, transmembrane, transporter